Oximonam
KEGG drug group DG01263

Class
- Antibacterial
- DG01710  beta-Lactam antibiotic
- DG01454  Monobactam
- DG01804  Oxyimino beta-lactam

Members
- D05300  Oximonam (USAN/INN)
- D05302  Oximonam sodium (USAN)
